Reaction: (R)-3-hydroxybutanoate [side 1] + Na(+) [side 2] = (R)-3-hydroxybutanoate [side 2] + Na(+) [side 1]
Mass and charge balanced. Transport between compartments.
Compounds:
- (R)-3-hydroxybutanoate (MNXM1104965; chebi:10983), C4H7O3, charge -1, SMILES C[C@@H](O)CC(=O)[O-]
- Na(+) (MNXM27; chebi:29101), Na, charge 1, SMILES [Na+]

The same reaction in each source database:
- SABIO-RK: Na+ [inside] + (R)-3-Hydroxybutanoate [outside] <=> Na+ [outside] + (R)-3-Hydroxybutanoate [inside]

Names: 15216

Source identifiers: SABIO-RK 15216#2
MetaNetX MNXR172983
